Varespladib (USAN/INN)
KEGG drug D08107

Properties
- Formula: C21H20N2O5
- Exact mass: 380.1372
- Mol weight: 380.39

Efficacy
- Antidyslipidemia, Secretory phospholipase A2 (sPLA2) inhibitor

Targets
- PLA2G7 (LP-PLA2)

Pathways of the targets
- Ether lipid metabolism (hsa00565)

Classification
- Target-based classification of drugs > Enzymes > Hydrolases (EC3) > Carboxylic-ester hydrolases > PLA2G7 (LP-PLA2)

Comment
- Treatment of dyslipidemia
- Chemical structure group: DG01394

Cross-references
- CAS: 172732-68-2
- PubChem: 96024797
- PDB-CCD: VRD[PDBj]
- LigandBox: D08107
